New insights into the role of melatonin in diabetic cardiomyopathy
New insights into the role of melatonin in diabetic cardiomyopathy. Keming Huang, et al. Pharmacol Res Perspect. 2022 Feb;10(1):e00904. PMC8929360, F3

The inhibitory of melatonin on endoplasmic reticulum (ER) stress. When ER stress occurs, GRP78 is separated from PERK, ATF6, and IRE1α, which activates three signal pathways and leads to increased levels of downstream molecules, including p‐elf2α, p‐ATF4, CHOP, p‐IRE1α, p‐JNK, and cleaved caspase 12, which eventually leads to cell apoptosis. Melatonin activates Sirt1, which is inhibited by hyperglycemia in cardiomyocytes, and inhibits the PERK‐p‐elf2α‐ATF4‐CHOP signaling pathway, thus reducing ER stress and reducing cardiomyocyte apoptosis in diabetic patients. ATF‐6, activated transcription factor 6; IRE1α, inositol‐requiring protein‐1α; PERK, protein kinase RNA‐like endoplasmic reticulum kinase

Automatic matches of the figure's words to Homo sapiens gene names (unchecked): EIF2A, ATF4, ATF6, SIRT1
